Protein: PAK2 (p21 (RAC1) activated kinase 2)
Species: Homo sapiens
Database: PhosphoSitePlus regulatory sites
Protein type: EC 2.7.11.1; KINASE; Kinase, protein; Protein kinase, STE; Protein kinase, Ser/Thr (non-receptor)
UniProt: Q13177

Modified sites with a known effect (9):
- S20 phosphorylation: APPVRMSsTIFSTGG | process: carcinogenesis, induced; cell growth, induced | PMID 26218748; 31969394
- S64 phosphorylation: FSGTEKGsKKKEKER | process: carcinogenesis, inhibited; signaling pathway regulation | PMID 30131370
- Y130 phosphorylation: VLDVLKFyDSNTVKQ | domain PBD | function: enzymatic activity, induced | note: Y130F mutant failed to rescue PAK2 function-role in SFK-mediated phosphorylation | PMID 12215529; 29987050
- T134 phosphorylation: LKFYDSNtVKQKYLS | function: phosphorylation | process: cell cycle regulation; carcinogenesis, induced; cell growth, induced; signaling pathway regulation | note: induces phosphorylation of mEK and ERK, induces MAPK signaling pathway | PMID 32483448
- Y139 phosphorylation: SNTVKQKyLSFTPPE | function: enzymatic activity, induced | PMID 12215529
- S141 phosphorylation: TVKQKYLsFTPPEKD | function: enzymatic activity, induced | process: carcinogenesis, induced; cell adhesion, induced; apoptosis, inhibited; transcription, induced; signaling pathway regulation | note: induces the MAPK pathway | PMID 21177766; 35986102; 36319849
- T169 phosphorylation: TEAPAVVtEEEDDDE | function: phosphorylation | process: cell cycle regulation; carcinogenesis, induced; cell growth, induced; signaling pathway regulation | note: induces phosphorylation of mEK and ERK, induces MAPK signaling pathway | PMID 32483448
- Y194 phosphorylation: PDHTKSIyTRSVIDP | function: enzymatic activity, induced | PMID 12215529
- T402 phosphorylation: PEQSKRStMVGTPYW | domain Pkinase | function: activity, induced; protein conformation; enzymatic activity, induced | process: cell cycle regulation | PMID 20209159; 21098037; 25466889; 26078008
